Events in order:
1. Molecular initiating event: Activation, Mineralocorticoid Receptor [molecular level]
2. Key event: Increase, SREBF1 [molecular level]
3. Key event: Accumulation, Triglyceride [cellular level]
4. Key event: Increase, DGAT1 [molecular level]
5. Key event: Increase, Lipid droplet [cellular level]
6. Key event: Increase, perilipin-2 [molecular level]
7. Key event: Increase, Fat mass [organ level]
8. Adverse outcome: Increase, body mass index [individual level]

Causal links:
- Activation, Mineralocorticoid Receptor leads to Accumulation, Triglyceride (adjacent, evidence moderate, quantitative understanding moderate)
- Activation, Mineralocorticoid Receptor leads to Increase, SREBF1 (adjacent, evidence low, quantitative understanding low)
- Increase, SREBF1 leads to Accumulation, Triglyceride (adjacent, evidence low, quantitative understanding low)
- Accumulation, Triglyceride leads to Increase, Lipid droplet (adjacent, evidence high, quantitative understanding high)
- Accumulation, Triglyceride leads to Increase, DGAT1 (adjacent, evidence moderate, quantitative understanding moderate)
- Increase, DGAT1 leads to Increase, Lipid droplet (adjacent, evidence moderate, quantitative understanding moderate)
- Increase, Lipid droplet leads to Increase, Fat mass (adjacent, evidence high, quantitative understanding high)
- Increase, Lipid droplet leads to Increase, perilipin-2 (adjacent, evidence low, quantitative understanding low)
- Increase, perilipin-2 leads to Increase, Fat mass (adjacent, evidence low, quantitative understanding low)
- Increase, Fat mass leads to Increase, body mass index (adjacent, evidence high, quantitative understanding high)

Name: Mineralocorticoid Receptor Activation Leading to Increased Body Mass Index
Adverse outcome pathway 580, AOP-Wiki. Short name: MR Activation Leading to Increased BMI

Abstract:
This AOP describes a mechanistic sequence linking activation of the mineralocorticoid receptor (MR) to increased body mass index (BMI). The pathway begins with MR activation in adipose tissue (MIE), leading to triglyceride accumulation and adipocyte hypertrophy (KEs), which collectively result in increased fat mass and elevated BMI (AO). This AOP provides a novel perspective on how environmental exposures can perturb metabolic regulation through MR signaling.

Background:
Body Mass Index (BMI) is a widely used endpoint in epidemiology and clinical research, reflecting alterations in energy homeostasis and body composition. Although lifestyle and genetic factors are known contributors, there is growing evidence that environmental chemicals play a role in the regulation of adiposity via molecular mechanisms. Among these, the MR has emerged as a key player in adipose tissue biology, influencing lipid handling and storage. The originality of this AOP lies in the identification of MR activation as a novel molecular initiating event (MIE), which is currently underrepresented in existing AOP networks related to metabolic disruption.

Overall assessment:
The AOP offers a biologically plausible and empirically supported framework linking MR activation to BMI. While BMI is a multifactorial trait, this pathway isolates a specific endocrine axis that can be triggered by environmental chemicals. Although more work is needed to fully quantify dose-response and temporal dynamics, the essential steps of the pathway are supported by consistent findings across studies.

Known modulating factors:
Modulating Factor (MF) | Influence or Outcome | KER(s) involved
| |

Potential applications:
This AOP can serve as a framework for identifying and assessing chemicals with endocrine-disrupting properties that act via MR. It supports integrated testing strategies and informs biomarker selection for epidemiological studies focused on obesity and metabolic syndrome.